# mmu-miR-331-3p

Organism: Mus musculus
Source: miRTarBase
Content: experimentally tested microRNA to target interactions; genes are those of the organism named

Weak evidence from HITS-CLIP, PMID 21258322 (16):
Aim2, AY074887, Gm7609, Golga2, H2-Q4, Lats1, Maoa, Ms4a6c, Nkain3, Nol11, Pi16, Tbc1d8b, Tmx4, Trappc9, Zfp870, Zfp949

Weak evidence from HITS-CLIP, PMID 23142080 (1):
Hectd3

Weak evidence from HITS-CLIP, PMID 25083871 (4):
Cmtm6, Eci1, Mrm3, Slc17a8
